1-Methyl-3-isobutylxanthine
Canis lupus familiaris, Comparative Toxicogenomics Database, MeSH D015056

Interactions in context:
- [1-Methyl-3-isobutylxanthine co-treated with 8-((4-chlorophenyl)thio)cyclic-3',5'-AMP] results in increased activity of CFTR protein (PMID 15161604)

Effects on cell and tissue processes:
- 1-Methyl-3-isobutylxanthine results in decreased histamine secretion mediated by immunoglobulin, in Mast Cells (PMID 2468293)
- Clonidine inhibits the reaction [1-Methyl-3-isobutylxanthine results in increased lipid catabolic process], in Adipocytes (PMID 7910434)
